A KEGG ortholog group

Pathways
  Autophagy - yeast (map04138)
  Endocytosis (map04144)
  IgSF CAM signaling (map04517)
  Cadherin signaling (map04519)
  Tight junction (map04530)
  Fc gamma R-mediated phagocytosis (map04666)
  Regulation of actin cytoskeleton (map04810)
  Bacterial invasion of epithelial cells (map05100)
  Pathogenic Escherichia coli infection (map05130)
  Shigellosis (map05131)
  Salmonella infection (map05132)
  Yersinia infection (map05135)

Functional classification
  KEGG Orthology (KO) > Brite Hierarchies > Protein families: genetic information processing > Membrane trafficking
  KEGG Orthology (KO) > Brite Hierarchies > Protein families: signaling and cellular processes > Cytoskeleton proteins
  Membrane trafficking > Others > Actin-binding proteins > Arp2/3 complex
  Cytoskeleton proteins > Eukaryotic cytoskeleton proteins > Actin filaments / Microfilaments > Actin-binding proteins > Arp2/3 complex

This ortholog is actin related protein 2/3 complex, subunit 2.
KEGG ortholog K05758
Symbol: ARPC2

Genes in model organisms
  Homo sapiens (human): ARPC2
  Mus musculus (house mouse): Arpc2
  Drosophila melanogaster (fruit fly): Arpc2
  Caenorhabditis elegans (nematode): arx-4
  Saccharomyces cerevisiae (budding yeast): ARC35
  Arabidopsis thaliana (thale cress): DIS2, arpc2b
  Rattus norvegicus (rat): Arpc2
  Danio rerio (zebrafish): arpc2
  Schizosaccharomyces pombe (fission yeast): arc2
  Oryza sativa japonica (Japanese rice): 4324174, 4336383

References
  Insall R et al. Dynamics of the Dictyostelium Arp2/3 complex in endocytosis, cytokinesis, and chemotaxis. Cell Motil Cytoskeleton 50:115-28 (2001) doi:10.1002/cm.10005
